AMP biosynthesis via de novo pathway in Deinococcus radiodurans (strain ATCC 13939 / DSM 20539 / JCM 16871 / CCUG 27074 / LMG 4051 / NBRC 15346 / NCIMB 9279 / VKM B-1422 / R1)

Class: Purine metabolism

Sub-pathway: AMP from IMP
Step 1 of 2: Adenylosuccinate synthetase, gene purA (DR_0035), UniProt Q9RYB5, EC 6.3.4.4
  IMP + L-aspartate + GTP = N(6)-(1,2-dicarboxyethyl)-AMP + GDP + phosphate + 2 H(+) [RHEA:15753]
  Cofactors: Mg(2+)
  Location: Cytoplasm
  Function: Plays an important role in the de novo pathway of purine nucleotide biosynthesis. Catalyzes the first committed step in the biosynthesis of AMP from IMP.
  Evidence for the pathway: by sequence model
Step 2 of 2: Adenylosuccinate lyase, gene purB (DR_2178), UniProt Q9RSE6, EC 4.3.2.2
  N(6)-(1,2-dicarboxyethyl)-AMP => fumarate + AMP [RHEA:16853]
  (2S)-2-[5-amino-1-(5-phospho-beta-D-ribosyl)imidazole-4-carboxamido]succinate => 5-amino-1-(5-phospho-beta-D-ribosyl)imidazole-4-carboxamide + fumarate [RHEA:23920]
  Function: Catalyzes two reactions in de novo purine nucleotide biosynthesis. Catalyzes the breakdown of 5-aminoimidazole- (N-succinylocarboxamide) ribotide (SAICAR or 2-[5-amino-1-(5-phospho-beta-D-ribosyl)imidazole-4-carboxamido]succinate) to 5-aminoimidazole-4-carboxamide ribotide (AICAR or 5-amino-1-(5-phospho-beta-D-ribosyl)imidazole-4-carboxamide) and fumarate, and of adenylosuccinate (ADS or N(6)-(1,2-dicarboxyethyl)-AMP) to adenosine monophosphate (AMP) and fumarate.
